Automatic matches of the figure's words to Homo sapiens gene names (unchecked): IL6, MAPK9, CCL2, NFKB1, MAPK1, MAPK3, CD14, EGR1, TNF, MAPK12, MAPK11, JAK2, JAK3, MAPK8, JAK1, BRAF, ARAF, MAPK10, RELB, MAPK13, TYK2, TLR4, RELA, NFKB2, IRF6, REL, RAF1, MAPK14

Caption: A proposal of how alliin could counteract the inflammatory state promoted by lipopolysaccharides (LPS) in 3T3-L1 adipocytes. (a) Activation of proinflammatory signaling pathway by lipopolysaccharides (LPS). (b) Alliin could reduce the Toll-like receptor-4 (TLR-4) pathway, possibly by diminishing the expression of related genes and proteins such as interleukin-6 (IL-6), monocyte chemostatic protein-1 (MCP-1), and early growth receptor-1 (Egr-1) and therefore regulates extracellular signal-regulated kinase (ERK1/2) activity.
Paper: Alliin, a Garlic (Allium sativum) Compound, Prevents LPS-Induced Inflammation in 3T3-L1 Adipocytes. Saray Quintero-Fabián, et al. Mediators Inflamm. 2013;2013:381815. PMC3888727, F4
Pathway figure: Proposal of how alliin could counteract the inflammatory state promoted by lipopolysaccharides (LPS) in 3T3-L1 adipocytes
